Data on one enzyme class from the literature (BRENDA)

Shimizu, H.; Park, S.Y.; Shiro, Y.; Adachi, S. X-ray structure of nitric oxide reductase (cytochrome P450nor) at atomic resolution (2002), Acta Crystallogr. Sect. D, 58, 81-89.
Organisms: Fusarium oxysporum
Cofactors: heme
Molecular weight: 46000 Da (estimated from amino acid sequence)
Crystal structure: sitting-drop vapor diffusion method, using 36% (w/v) PEG 4000, 0.1 M MES, 10% (v/v) glycerol at pH 7.0

Kaya, M.; Matsumura, K.; Higashida, K.; Hata, Y.; Kawato, A.; Abe, Y.; Akita, O.; Takaya, N.; Shoun, H. Cloning and enhanced expression of the cytochrome P450nor gene (nicA; CYP55A5) encoding nitric oxide reductase from Aspergillus oryzae (2004), Biosci. Biotechnol. Biochem., 68, 2040-2049.
Organisms: Aspergillus oryzae, Aspergillus oryzae OSI 1013
Substrates and products: NO + NADH + H+ -> N2O + NAD+ + H2O [Aspergillus oryzae, Aspergillus oryzae OSI 1013]; NO + NADPH + H+ -> N2O + NADP+ + H2O [Aspergillus oryzae, Aspergillus oryzae OSI 1013]
Cofactors: heme [Aspergillus oryzae]; NADH (the enzyme employs both NADH and NADPH as electron donors) [Aspergillus oryzae]; NADPH (the enzyme employs both NADH and NADPH as electron donors) [Aspergillus oryzae]
KM: 0.801 mM for NADH (in 50 mM sodium phosphate (pH 7.2), at 37°C) [Aspergillus oryzae]; 0.934 mM for NADPH (in 50 mM sodium phosphate (pH 7.2), at 37°C) [Aspergillus oryzae]
Molecular weight: 45000 Da (SDS-PAGE) [Aspergillus oryzae]; 45690 Da (deduced from amino acid sequence) [Aspergillus oryzae]
Purification: ammonium sulfate precipitation, Resource Q column chromatography, Resource PHE column chromatography, and Superdex 200 gel filtration [Aspergillus oryzae]

Daiber, A.; Shoun, H.; Ullrich, V. Nitric oxide reductase (P450nor) from Fusarium oxysporum (2005), J. Inorg. Biochem., 99, 185-193.
Organisms: Fusarium oxysporum, Fusarium oxysporum MT-811
Substrates and products: the enzyme is peculiar in requiring only NADH and no electron transport system for the reduction of NO. NADPH is much less active as the cosubstrate [Fusarium oxysporum, Fusarium oxysporum MT-811]; NO + NAD(P)H + H+ -> N2O + NAD(P)+ + H2O [Fusarium oxysporum, Fusarium oxysporum MT-811]
Cofactors: heme (the enzyme is a heme-thiolate protein) [Fusarium oxysporum]; NADH [Fusarium oxysporum]; NADPH (NADPH is much less active as the cosubstrate than NADH) [Fusarium oxysporum]
Function: physiological function (P450nor has an important role in protecting the fungus from NO inhibition of mitochondria especially when dioxygen becomes limiting) [Fusarium oxysporum]
Subunits: monomer (1 * 46000, SDS-PAGE) [Fusarium oxysporum]
Molecular weight: 46000 Da (gel filtration) [Fusarium oxysporum]

Zhang, L.; Shoun, H. Purification and functional analysis of fungal nitric oxide reductase cytochrome P450nor (2008), Methods Enzymol., 437, 117-133.
Organisms: Aspergillus oryzae, Cutaneotrichosporon cutaneum, Fusarium lichenicola, Fusarium oxysporum
Substrates and products: P450nor is a reductase without monooxygenase activity [Cutaneotrichosporon cutaneum, Aspergillus oryzae, Fusarium oxysporum, Fusarium lichenicola]; NO + NADH + H+ -> N2O + NAD+ + H2O [Cutaneotrichosporon cutaneum, Aspergillus oryzae, Fusarium lichenicola]; NO + NADH + H+ -> N2O + NAD+ + H2O (Fnor is specific for NADH) [Fusarium oxysporum]; NO + NADPH + H+ -> N2O + NADP+ + H2O [Cutaneotrichosporon cutaneum, Aspergillus oryzae, Fusarium lichenicola]
Cofactors: heme (heme-thiolate protein) [Cutaneotrichosporon cutaneum, Aspergillus oryzae, Fusarium oxysporum, Fusarium lichenicola]; NADH (Anor can utilize both NADH and NADPH) [Aspergillus oryzae]; NADH (Fnor is specific for NADH) [Fusarium oxysporum]; NADH (isozyme Cnor1 is specific for NADH) [Fusarium lichenicola]; NADH (Tnor can utilize both NADH and NADPH) [Cutaneotrichosporon cutaneum]; NADPH (Anor can utilize both NADH and NADPH) [Aspergillus oryzae]; NADPH (isozyme Cnor2 can utilize both NADH and NADPH) [Fusarium lichenicola]; NADPH (Nor activity of wild type with NADPH as electron donor is only 13% of that with NADH as electron donor) [Fusarium oxysporum]; NADPH (Tnor can utilize both NADH and NADPH) [Cutaneotrichosporon cutaneum]
Function: physiological function (P450nor is involved in fungal denitrification, it receives electrons directly from the distal pocket from NADH and/or NADPH without any help from a flavoprotein) [Cutaneotrichosporon cutaneum, Aspergillus oryzae, Fusarium oxysporum, Fusarium lichenicola]
Localisation: mitochondrion [Cutaneotrichosporon cutaneum, Aspergillus oryzae, Fusarium oxysporum]
Variants: S73G/S75GS75G (the mutant exhibits 79% activity of wild type with NADH) [Fusarium oxysporum]; S75G (the mutant exhibits 63% activity of wild type with NADH) [Fusarium oxysporum]
Molecular weight: 45200 Da (calculated from amino acid sequence) [Cutaneotrichosporon cutaneum]
Cloning: expressed in Escherichia coli JM109(DE3) cells [Cutaneotrichosporon cutaneum]
Purification: DEAE cellulose column chromatography, phenyl-Superose column chromatography, and Mono Q column chromatography or Resource Q column chromatography [Cutaneotrichosporon cutaneum]

Takaya, N.; Suzuki, S.; Kuwazaki, S.; Shoun, H.; Maruo, F.; Yamaguchi, M.; Takeo, K. Cytochrome p450nor, a novel class of mitochondrial cytochrome P450 involved in nitrate respiration in the fungus Fusarium oxysporum (1999), Arch. Biochem. Biophys., 372, 340-346.
Organisms: Fusarium oxysporum, Fusarium oxysporum MT-811
Substrates and products: NO + NADH + H+ -> N2O + NAD+ + H2O [Fusarium oxysporum, Fusarium oxysporum MT-811]
Cofactors: heme [Fusarium oxysporum]; NADH [Fusarium oxysporum]; NADPH [Fusarium oxysporum]
Function: physiological function (P450nor is involved in nitrate respiration in mitochondria) [Fusarium oxysporum]
Localisation: cytosol [Fusarium oxysporum]; mitochondrion [Fusarium oxysporum]

Chao, L.Y.; Rine, J.; Marletta, M.A. Spectroscopic and kinetic studies of Nor1, a cytochrome P450 nitric oxide reductase from the fungal pathogen Histoplasma capsulatum (2008), Arch. Biochem. Biophys., 480, 132-137.
Organisms: Histoplasma capsulatum
Substrates and products: DEA-NONOate + NADH + H+ -> N2O + NAD+ + ?; NO + NADH + H+ -> N2O + NAD+ + H2O
Cofactors: heme; NADH (Nor1p oxidizes NADH but has no activity with NADPH)
KM: 0.02 mM for NO (in 100 mM potassium phosphate (pH 7.5), at 25°C)
kcat: 83.3 s-1 for NO (in 100 mM potassium phosphate (pH 7.5), at 25°C)
Function: physiological function (Nor1p plays a protective role against macrophage-derived nitric oxide)
Cloning: a 404 amino acid fragment of Nor1p is expressed in Escherichia coli JM109 cells
Purification: Ni-NTA column chromatography and Poros HQ anion-exchange column chromatography

Watsuji, T.O.; Takaya, N.; Nakamura, A.; Shoun, H. A possible role of NADPH-dependent cytochrome P450nor isozyme in glycolysis under denitrifying conditions (2003), Biosci. Biotechnol. Biochem., 67, 1109-1114.
Organisms: Fusarium lichenicola
Substrates and products: NO + NADH + H+ -> N2O + NAD+ + H2O (isozyme P450nor1 uses specifically NADH as electron donor, while isozyme P450Nor2 prefers NADPH to NADH); NO + NADP + H+ -> N2O + NADP+ + H2O (isozyme P450Nor2 prefers NADPH to NADH)
Cofactors: heme; NADH (isozyme P450nor1 uses specifically NADH as electron donor, while isozyme P450Nor2 prefers NADPH to NADH); NADPH (isozyme P450nor1 uses specifically NADH as electron donor, while isozyme P450Nor2 prefers NADPH to NADH)
Function: metabolism (isozyme P450nor2 acts as the electron sink under anaerobic, denitrifying conditions to regenerate NADP+ for the pentose phosphate cycle)
Expression: up-regulated (the addition of glucose as a carbon source to the culture medium leads to the production of much more isozyme P450nor2 than a non-fermentable substrate (glycerol or acetate) does)
Localisation: cytosol (isoforms P450nor1 and P450nor2); mitochondrion (isoform P450nor1)
pI: 4.4 (isozyme P450nor1, isoelectric focusing); 5.2 (isozyme P450nor1, isoelectric focusing)

Su, F.; Takaya, N.; Shoun, H. Nitrous oxide-forming codenitrification catalyzed by cytochrome P450nor (2004), Biosci. Biotechnol. Biochem., 68, 473-475.
Organisms: Fusarium oxysporum
Natural substrates and products: NO + NAD(P)H + H+ -> N2O + NAD(P)+ + H2O
Substrates and products: NO + N3- -> N2O + ? (the co-denitrification reaction does not require an electron donor such as NADH); NO + NADH + H+ -> N2O + NAD+ + H2O; NO + NH4+ -> N2O + ? (the co-denitrification reaction does not require an electron donor such as NADH)
Cloning: expressed in Escherichia coli JM109 (DE3) cells

Abdel-Banat, B.; Adam, S.; Takahashi, M.; Sakamoto, A.; Shoun, H.; Morikawa, H. A fungal cytochrome P-450nor confers denitrifying ability to tobacco BY-2 cells (2008), Biotechnology, 7, 250-257.
Organisms: Fusarium lichenicola
Substrates and products: ammonium is not a direct substrate for P-450nor; NO + NADH + H+ -> N2O + NAD+ + H2O (isozyme Cnor1 is specific to NADH, while isozyme Cnor2 can use both NADH and NADPH as electron donor); NO + NADPH + H+ -> N2O + NADP+ + H2O (isozyme Cnor2 can use both NADH and NADPH as electron donor)
Cofactors: heme; NADH (isozyme Cnor1 is specific to NADH, isozyme Cno2 can use both NADH and NADPH as electron donor); NADPH (isozyme Cno2 can use both NADH and NADPH as electron donor)
Function: physiological function (isozyme Cnor2 enhances the reduction of nitrate to N2O in transgenic tobacco BY-2 cells)
Cloning: isozyme Cnor2 is expressed in Nicotiana tabacum BY-2 cells

Tsuruta, S.; Takaya, N.; Zhang, L.; Shoun, H.; Kimura, K.; Hamamoto, M.; Nakase, T. Denitrification by yeasts and occurrence of cytochrome P450nor in Trichosporon cutaneum (1998), FEMS Microbiol. Lett., 168, 105-110.
Organisms: Cutaneotrichosporon cutaneum, Cutaneotrichosporon cutaneum JCM 2390
Substrates and products: NO + NADH + H+ -> N2O + NAD+ + H2O [Cutaneotrichosporon cutaneum, Cutaneotrichosporon cutaneum JCM 2390]; NO + NADPH + H+ -> N2O + NADP+ + H2O [Cutaneotrichosporon cutaneum, Cutaneotrichosporon cutaneum JCM 2390]
Cofactors: NADH [Cutaneotrichosporon cutaneum]; NADPH [Cutaneotrichosporon cutaneum]
Inhibitors (-): not inhibited by CO [Cutaneotrichosporon cutaneum]

Shiro, Y.; Fujii, M.; Iizuka, T.; Adachi, S.; Tsukamoto, K.; Nakahara, K.; Shoun, H. Spectroscopic and kinetic studies on reaction of cytochrome P450nor with nitric oxide. Implication for its nitric oxide reduction mechanism (1995), J. Biol. Chem., 270, 1617-1623.
Organisms: Fusarium oxysporum
Substrates and products: NO + NAD(P)H + H+ -> N2O + NAD(P)+ + H2O
Cofactors: heme
Inhibitors (-): P450nor is hardly inhibited by carbon monoxide
KM: 0.6 mM for NO (in 0.1 mM sodium phosphate, pH 7.2, at 10°C)
kcat: 1200 s-1 for NO (in 0.1 mM sodium phosphate, pH 7.2, at 10°C)

Zhang, L.; Kudo, T.; Takaya, N.; Shoun, H. The B helix determines cytochrome P450nor specificity for the electron donors NADH and NADPH (2002), J. Biol. Chem., 277, 33842-33847.
Organisms: Cutaneotrichosporon cutaneum, Fusarium oxysporum
Substrates and products: NO + NADH + H+ -> N2O + NAD+ + H2O (isozyme Fnor utilizes only NADH as electron donor) [Fusarium oxysporum]; NO + NADH + H+ -> N2O + NAD+ + H2O (isozyme Tnor utilizes both NADH and NADPH as electron donors) [Cutaneotrichosporon cutaneum]
Cofactors: heme [Cutaneotrichosporon cutaneum, Fusarium oxysporum]; NADH (isozyme Fnor utilizes only NADH as electron donor) [Fusarium oxysporum]; NADH (isozyme Tnor utilizes both NADH and NADPH as electron donors) [Cutaneotrichosporon cutaneum]; NADPH (isozyme Tnor utilizes both NADH and NADPH as electron donors) [Cutaneotrichosporon cutaneum]
Variants: G76A (the mutation decreases the NADH-dependent activity to 40% of the wild type activity) [Fusarium oxysporum]; K77A (the mutation decreases the NADH-dependent activity) [Fusarium oxysporum]; Q78A (the mutation slightly improves the NADH-dependent activity) [Fusarium oxysporum]; S73A (the mutation decreases the NADH-dependent activity) [Fusarium oxysporum]; S73G/S75G (the double mutation significantly improves NADPH-dependent Nor activity without affecting, or even slightly increasing, the NADHd-ependent activity) [Fusarium oxysporum]; S75A (the mutation decreases the NADH-dependent activity) [Fusarium oxysporum]; S75G (the mutation significantly improves the NADPH-dependent Nor activity of isozyme Fnor, and the overall activity is accelerated via the NADPH-enhanced reduction step) [Fusarium oxysporum]
Cloning: expressed in Escherichia coli JM109 (DE3) cells [Cutaneotrichosporon cutaneum, Fusarium oxysporum]
Purification: DEAE-cellulose column chromatography and Mono Q or Resource Q column chromatography [Cutaneotrichosporon cutaneum, Fusarium oxysporum]

Obayashi, E.; Shimizu, H.; Park, S.Y.; Shoun, H.; Shiro, Y. Mutation effects of a conserved threonine (Thr243) of cytochrome P450nor on its structure and function (2000), J. Inorg. Biochem., 82, 103-111.
Organisms: Fusarium oxysporum
Substrates and products: NO + NADH + H+ -> N2O + NAD+ + H2O
Cofactors: heme; NADH
Variants: T243A (the mutant shows 3% of wild type NO reduction activity); T243N (the mutant shows 2% of wild type NO reduction activity); T243V (the mutant shows 0.01% of wild type NO reduction activity)
Cloning: wild type and mutant enzymes are expressed in Escherichia coli JM109 cells

Oshima, R.; Fushinobu, S.; Su, F.; Zhang, L.; Takaya, N.; Shoun, H. Structural evidence for direct hydride transfer from NADH to cytochrome P450nor (2004), J. Mol. Biol., 342, 207-217.
Organisms: Fusarium oxysporum
Substrates and products: NO + NADH + H+ -> N2O + NAD+ + H2O; NO + NADPH + H+ -> N2O + NADP+ + H2O
Cofactors: heme; NADH; NADPH
Variants: S75G (the mutation enormously improves the reactivity as compared to NADPH of P450nor)
Crystal structure: P450nor in a complex with an NADH analogue, nicotinic acid adenine dinucleotide, sitting drop vapor diffusion method, using 20-30% (w/v) PEG 8000, 0.2 M sodium acetate, 0.1 M sodium cacodylate (pH 5.5-7.5)
Cloning: expressed in Escherichia coli

Kramos, B.; Menyhard, D.K.; Olah, J. Direct hydride shift mechanism and stereoselectivity of P450nor confirmed by QM/MM calculations (2012), J. Phys. Chem. B, 116, 872-885.
Organisms: Fusarium oxysporum
Substrates and products: quantum chemical and combined quantum mechanics/molecular mechanics clearly favor a direct hydride transfer taking place between the NADH cofactor and NO, where the hydride is shifted to the N of NO. The barriers obtained for the syn, Pro-R conformation of NADH are lower and show significantly less variation than the barriers obtained in the case of anti conformation

Higgins, S.A.; Welsh, A.; Orellana, L.H.; Konstantinidis, K.T.; Chee-Sanford, J.C.; Sanford, R.A.; Schadt, C.W.; Loeffler, F.E. Detection and diversity of fungal nitric oxide reductase genes (p450nor) in agricultural soils (2016), Appl. Environ. Microbiol., 82, 2919-2928 .
Organisms: uncultured bacterium
Expression: p450nor gene is present in all fungal isolates analyzed that produce N2O from NO2, whereas nirK encoding the NO-forming NO2 reductase, is amplified in only 13 to 74% of the N2O-forming isolates
Application: degradation (p450nor gene is present in all fungal isolates analyzed that produce N2O from NO2, whereas nirK encoding the NO-forming NO2 reductase, is amplified in only 13 to 74% of the N2O-forming isolates)

Yang, H.; Gandhi, H.; Ostrom, N.E.; Hegg, E.L. Isotopic fractionation by a fungal P450 nitric oxide reductase during the production of N2O (2014), Environ. Sci. Technol., 48, 10707-10715 .
Organisms: Histoplasma capsulatum
Substrates and products: both oxygen and Nalpha display normal isotope effects during enzymatic NO reduction. Bulk nitrogen and Nbeta exhibit inverse isotope effects. The observed inverse isotope effect in delta15Nbeta is consistent with reversible binding of the first NO in the P450nor reaction mechanism
Cloning: expression in Escherichia coli

Garny, S.; Beeton-Kempen, N.; Gerber, I.; Verschoor, J.; Jordaan, J. The co-immobilization of P450-type nitric oxide reductase and glucose dehydrogenase for the continuous reduction of nitric oxide via cofactor recycling (2016), Enzyme Microb. Technol., 85, 71-81 .
Organisms: Aspergillus oryzae
Application: synthesis (coimmobilization of nitric oxide reductase and Bacillus megaterium glucose dehydrogenase for the continuous reduction of nitric oxide via cofactor recycling, using epoxide- and carboxyl-functionalized hyperporous microspheres. Enzyme activity maintenance of 158% for nitric oxide reductase and 104% for glucose dehydrogenase can be achieved)

Gong, B.; Liang, X.; Li, Y.; Xiao, Q.; Yang, P.; Wu, Y. Expression and purification of cytochrome P450 55B1 from Chlamydomonas reinhardtii and its application in nitric oxide biosensing (2018), Appl. Biochem. Biotechnol., 184, 102-112 .
Organisms: Chlamydomonas reinhardtii
Natural substrates and products: 2 NO + NADH + H+ -> N2O + NAD+ + H2O; 2 NO + NADPH + H+ -> N2O + NADP+ + H2O
Subunits: x * 48000, SDS-PAGE
Cloning: expressed in Escherichia coli BL21(DE3) cells
Purification: His-Trap column chromatography, and Superdex 200 gel filtration

McQuarters, A.B.; Blaesi, E.J.; Kampf, J.W.; Alp, E.E.; Zhao, J.; Hu, M.; Krebs, C.; Lehnert, N. Synthetic model complex of the key intermediate in cytochrome P450 nitric oxide reductase (2019), Inorg. Chem., 58, 1398-1413 .
Organisms: Fusarium oxysporum
Natural substrates and products: 2 NO + NADH + H+ -> N2O + NAD+ + H2O; 2 NO + NADPH + H+ -> N2O + NADP+ + H2O
Cofactors: heme

Enzyme: EC 1.7.1.14: nitric oxide reductase [NAD(P)+, nitrous oxide-forming].
Synonyms: Anor, Cnor1, Cnor2, CYP55A1, CYP55A2, CYP55A3, CYP55A4, CYP55A5, cytochrome P-450nor, cytochrome P450 NADH-NO reductase, cytochrome P450 nitric oxide reductase, cytochrome P450nor, Fnor, fungal nitric oxide reductase, NADPH-dependent cytochrome P450nor, NOR, Nor1p, P450nor, P450nor1, P450nor2, P450norA, P450norB, Tnor
KEGG pathways: Microbial metabolism in diverse environments; Nitrogen metabolism
Shimizu 2002, Names used: cytochrome P450nor; P450nor
Kaya 2004, Protein: CYP55A5 (Q8NKB4) [Aspergillus oryzae, Aspergillus oryzae OSI 1013]
Kaya 2004, Names used: Anor [Aspergillus oryzae]; cytochrome P450nor [Aspergillus oryzae]
Daiber 2005, Names used: cytochrome P450 NADH-NO reductase [Fusarium oxysporum]; P450nor [Fusarium oxysporum]
Zhang 2008, Names used: Anor [Aspergillus oryzae]; Cnor1 (isozyme) [Fusarium lichenicola]; Cnor2 (isozyme) [Fusarium lichenicola]; CYP55A1 [Fusarium oxysporum]; CYP55A2 [Fusarium lichenicola]; CYP55A3 [Fusarium lichenicola]; CYP55A4 [Cutaneotrichosporon cutaneum]; CYP55A5 [Aspergillus oryzae]; cytochrome P450nor [Cutaneotrichosporon cutaneum, Aspergillus oryzae, Fusarium oxysporum, Fusarium lichenicola]; Fnor [Fusarium oxysporum]; fungal nitric oxide reductase [Cutaneotrichosporon cutaneum, Aspergillus oryzae, Fusarium oxysporum, Fusarium lichenicola]; P450nor [Cutaneotrichosporon cutaneum, Aspergillus oryzae, Fusarium oxysporum, Fusarium lichenicola]; Tnor [Cutaneotrichosporon cutaneum]
Takaya 1999, Names used: cytochrome P450nor [Fusarium oxysporum]; NOR [Fusarium oxysporum]; P450norA (isoform) [Fusarium oxysporum]; P450norB (isoform) [Fusarium oxysporum]
Chao 2008, Names used: cytochrome P450 nitric oxide reductase; Nor1p
Watsuji 2003, Names used: cytochrome P450nor; NADPH-dependent cytochrome P450nor; P450nor1 (NADPH-specific isozyme); P450nor2 (isozyme preferring NADPH to NADH)
Su 2004, Names used: cytochrome P450nor; NOR; P450nor
Abdel-Banat 2008, Names used: Cnor1 (isozyme); Cnor2 (isozyme); cytochrome P-450nor
Tsuruta 1998, Names used: NOR [Cutaneotrichosporon cutaneum]; P450nor [Cutaneotrichosporon cutaneum]
Shiro 1995, Names used: cytochrome P450nor; P450nor
Zhang 2002, Names used: cytochrome P450nor [Cutaneotrichosporon cutaneum, Fusarium oxysporum]; Fnor (isozyme) [Fusarium oxysporum]; NOR [Cutaneotrichosporon cutaneum, Fusarium oxysporum]; P450nor [Cutaneotrichosporon cutaneum, Fusarium oxysporum]; Tnor (isozyme) [Cutaneotrichosporon cutaneum]
Obayashi 2000, Protein: CYP55A1 (P23295)
Obayashi 2000, Names used: cytochrome P450nor; fungal nitric oxide reductase; NOR; P450nor
Oshima 2004, Protein: CYP55A1 (P23295)
Oshima 2004, Names used: cytochrome P450nor; P450nor
Kramos 2012, Protein: CYP55A1 (P23295)
Kramos 2012, Names used: CYP55A1; P450nor
Higgins 2016, Protein: microcosms established with soils from two representative U.S. Midwest agricultural regions that produce nitrous oxide
Higgins 2016, Names used: P450nor
Yang 2014, Names used: Nor1; P450 nitric oxide reductase
Garny 2016, Protein: CYP55A5 (Q8NKB4)
Garny 2016, Names used: CYP55A5
Gong 2018, Names used: CYP55B1; cytochrome P450 55B1
McQuarters 2019, Protein: CYP55A1 (P23295)
McQuarters 2019, Names used: cytochrome P450 nitric oxide reductase; cytochrome P450 NO reductase; P450nor